A human disease entry

[Genes]
ASPSCR1-TFE3 (translocation) (ASPSCR1 tether for SLC2A4, UBX domain containing; transcription factor binding to IGHM enhancer 3)

[Drugs]
Atezolizumab

This disease is Alveolar soft part sarcoma.
KEGG disease H00051
Category: Cancer

Alveolar soft part sarcoma (ASPS) is a rare, histologically distinctive soft-tissue sarcoma typically occurring in children and young adults. Although it displays a relatively indolent clinical course, the ultimate prognosis is poor and is often characterised by late metastases. ASPS is characterised by an unbalanced translocation: der(17)t(X:17)(p11;q25). This translocation causes the fusion of the TFE3 (transcription factor binding to IGHM enhancer 3) with a novel gene at 17q25, named ASPL. Translocation between chromosomes X and 17 is seen in all the tested cases, implicating transcriptional deregulation in the pathogenesis of this tumor.

[Parent group]
Solid tumor
Soft tissue sarcomas

[Classification]
Human diseases in ICD-11 classification > 02 Neoplasms > Malignant neoplasms, except primary neoplasms of lymphoid, haematopoietic, central nervous system or related tissues > Malignant neoplasms, stated or presumed to be primary, of specified sites, except of lymphoid, haematopoietic, central nervous system or related tissues > Malignant mesenchymal neoplasms > 2B5K  Unspecified malignant soft tissue tumours or sarcomas of bone or articular cartilage of other or unspecified sites

[Cross-references]
ICD-11: 2B5K
MeSH: D018234
OMIM: 606243

[References]
Zarrin-Khameh N and Kaye KS. Alveolar soft part sarcoma. Arch Pathol Lab Med 131:488-91 (2007) doi:10.1043/1543-2165(2007)131[488:ASPS]2.0.CO;2
Helman LJ and Meltzer P. Mechanisms of sarcoma development. Nat Rev Cancer 3:685-94 (2003) PMID:12951587 [gene, tumor type]
Letson GD and Muro-Cacho CA. Genetic and molecular abnormalities in tumors of the bone and soft tissues. Cancer Control 8:239-51 (2001) doi:10.1177/107327480100800304
Folpe AL and Deyrup AT. Alveolar soft-part sarcoma: a review and update. J Clin Pathol 59:1127-32 (2006) PMID:17071801 [gene, marker]
Argani P et al. Aberrant nuclear immunoreactivity for TFE3 in neoplasms with TFE3 gene fusions: a sensitive and specific immunohistochemical assay. Am J Surg Pathol 27:750-61 (2003) PMID:12766578 [TFE3]
Ruffle A et al. Lingual Alveolar Soft Part Sarcoma in a 1-Year-Old Infant: Youngest Reported Case With Characteristic ASPSCR1-TFE3 Fusion. Pediatr Dev Pathol 22:391-395 (2019) PMID:30744536 [ASPSCR1-TFE3]
